Organism: Phytoplasma mali (strain AT)

Member: Thymidylate synthase, gene thyA (ATP_00320), UniProt B3QZX0, EC 2.1.1.45
  dUMP + (6R)-5,10-methylene-5,6,7,8-tetrahydrofolate = 7,8-dihydrofolate + dTMP [RHEA:12104]
  Location: Cytoplasm
  Function: Catalyzes the reductive methylation of 2'-deoxyuridine-5'-monophosphate (dUMP) to 2'-deoxythymidine-5'-monophosphate (dTMP) while utilizing 5,10-methylenetetrahydrofolate (mTHF) as the methyl donor and reductant in the reaction, yielding dihydrofolate (DHF) as a by-product. This enzymatic reaction provides an intracellular de novo source of dTMP, an essential precursor for DNA biosynthesis.
  Evidence for the pathway: by sequence model

Pathway: dTTP biosynthesis (pyrimidine metabolism) in Phytoplasma mali (strain AT).
